Organism: Homo sapiens
Source: Surfaceome, subclasses

Members (2):
1. RAMP2, RAMP3

Category: Other_receptors;RAMP